# Cytochrome c oxidase subunit 2 (gene COII, UniProt B2KPB9, BMDBP00059)

Organism: Bos taurus
Type: enzyme
General function: Energy production and conversion
Specific function: Cytochrome c oxidase is the component of the respiratory chain that catalyzes the reduction of oxygen to water. Subunits 1-3 form the functional core of the enzyme complex. Subunit 2 transfers the electrons from cytochrome c via its binuclear copper A center to the bimetallic center of the catalytic subunit 1.

## Associated metabolites
Copper; Heme